Organism: Homo sapiens
Source: DisGeNet, disease

Members (11):
- AGT, APOE, CCL2, CD163, FASLG, GSTP1, HMOX1, MRAS, PLAU, PODXL, TP53

Category: Internal Carotid Artery Diseases